Pathway figure: Heterologous Expression of Three Transcription Factors Differently Regulated Astragalosides Metabolic Biosynthesis in Astragalus membranaceus Hairy Roots
Paper: Heterologous Expression of Three Transcription Factors Differently Regulated Astragalosides Metabolic Biosynthesis in Astragalus membranaceus Hairy Roots. Xiao Hua Li, et al. Plants (Basel). 2022 Jul;11(14):1897. PMC9315567, F2

Caption: The proposed AGs biosynthetic pathway in A. membranaceus. AACT, acetoacetyl-CoA thiolase; HMGS, 3-hydroxy-3-methylglutaryl-CoA synthase; HMGR, 3-hydroxy-3-methylglutaryl-CoA reductase; PMK, phosphomevalonate kinase; MVD, mevalonate diphosphate decarboxylase; IDI, isopentenyl diphosphate isomerase; FPS, farnesyl diphosphate synthase; SS, squalene synthase; SE, squalene epoxidase; CAS, cycloartenol synthase.
